# epothilone polyketide synthase A
KEGG ortholog K16394
Symbol: epoA

Pathways:
- Type I polyketide structures (map01052)
